GNAT3 (guanine nucleotide binding protein, alpha transducing 3)
Signalling relations curated in SPIKE. Organism: Homo sapiens.

- Member of: G-alpha (I) (family)